UDP-D-glucose + G13195 <=> UDP + G13196
KEGG reaction R12817

## Equation
UDP-D-glucose + G13195 <=> UDP + G13196

## Pathways
Teichoic acid biosynthesis (map00552)

## Enzymes
(EC 2.4.1.-)

## Orthologs
teichoic acid beta-1,3-glucosyltransferase (K25650)
